Relations of Homo sapiens ASTN1 in Comparative Toxicogenomics Database, through Pathway Commons
This database curates links between chemicals and genes. Its gene-to-gene pairs are inferred by rule, often only because both genes are linked to the same chemical, so the cited papers may not show a direct effect.

ASTN1 has its expression controlled by NOG [PMID 27188386].
ASTN1 is affected by Arsenic [PMID 25304211]; acrylamide [PMID 32763439]; aflatoxin B1 [PMID 27153756]; all-trans-retinoic acid [PMID 21934132]; belinostat [PMID 26272509]; benzo[a]pyrene [PMID 27901495]; bis(2-ethylhexyl) phthalate [PMID 31163220]; dorsomorphin [PMID 27188386]; entinostat [PMID 26272509, 27188386]; ethanol [PMID 30319688, 31059573]; mercury dibromide [PMID 26272509, 27188386]; methylmercury chloride [PMID 28001369]; panobinostat [PMID 26272509, 27188386]; paracetamol [PMID 22230336]; phenylmercury acetate [PMID 26272509, 27188386]; trichostatin A [PMID 24935251, 26272509, 27188386]; valproic acid [PMID 23179753, 24383497, 25979313, 26272509, 27188386, 28001369]; vorinostat [PMID 27188386].